MNXR146683: UDPgalactopyranose mutase

Reaction: UDP-alpha-D-galactofuranose = UDP-alpha-D-galactose
Mass and charge balanced.
Compounds:
- UDP-alpha-D-galactofuranose (MNXM1102185; chebi:66915), C15H22N2O17P2, charge -2, SMILES O=C1C=CN([C@@H]2O[C@H](COP(=O)([O-])OP(=O)([O-])O[C@H]3O[C@@H]([C@H](O)CO)[C@H](O)[C@H]3O)[C@@H](O)[C@H]2O)C(=O)N1
- UDP-alpha-D-galactose (MNXM1104754; chebi:66914), C15H22N2O17P2, charge -2, SMILES O=C1C=CN([C@@H]2O[C@H](COP(=O)([O-])OP(=O)([O-])O[C@H]3O[C@H](CO)[C@H](O)[C@H](O)[C@H]3O)[C@@H](O)[C@H]2O)C(=O)N1
EC numbers: 5.4.99.9 (UDP-galactopyranose mutase)

The same reaction in each source database:
- BiGG UDPGALM (UDPgalactopyranose mutase): UDP-D-galacto-1,4-furanose = UDPgalactose
- KEGG R00505 (UDP-alpha-D-galactopyranose furanomutase): UDP-alpha-D-galactose <=> UDP-alpha-D-galactofuranose
- MetaCyc GALPMUT-RXN: UDP-alpha-D-galactose <=> UDP-alpha-D-galactofuranose
- Rhea 24132: UDP-alpha-D-galactose = UDP-alpha-D-galactofuranose
- ModelSEED rxn00358 (UDP-D-galactopyranose furanomutase; R00505; UDP-alpha-D-galactopyranose furanomutase; UDP-galactopyranose mutase; UDPgalactopyranose mutase): UDP-galactose = UDP-D-galacto-1,4-furanose
- ModelSEED rxn40946: UDP-D-galactopyranose = UDP-D-galacto-1,4-furanose
- VMH UDPGALM: UDP-D-galactose(2-) => UDP-D-galacto-1,4-furanose
